Pathway figure: The CD5-induced signaling pathway, which is mediated by PI 3-kinase and Vav, resulting in the activation of Rac1
Paper: Signaling through CD5 Activates a Pathway Involving Phosphatidylinositol 3-Kinase, Vav, and Rac1  in Human Mature T Lymphocytes. Sonja I. Gringhuis, et al. Mol Cell Biol. 1998 Mar;18(3):1725-1735. PMC108887, F9
Automatic matches of the figure's words to Homo sapiens gene names (unchecked): CD5, CD4, LCK, FYN

Caption: Model for the CD5-induced signaling pathway, which is mediated by PI 3-kinase and Vav, resulting in the activation of Rac1. (I) Upon engagement of the TCR by ligand, the tyrosine residues in the cytoplasmic domain of the CD5 receptor are phosphorylated by the protein tyrosine kinase p56lck, as are the tyrosine residues in the ζ chains of the TCR-CD3 complex. p56lck associates with the CD5 receptor and becomes fully activated through autophosphorylation. (II) The SH2 domains of the p85 subunit of PI 3-kinase bind to the phosphotyrosine residues of the CD5 receptor. Vav associates with the p85 subunit of PI 3-kinase, which serves to recruit Vav to the complex. Upon ligation of the CD5 receptor, PI 3-kinase is phosphorylated on tyrosine residues by a protein tyrosine kinase, most probably p56lck, which activates the lipid kinase activity of the p110 subunit. The nucleotide exchange activity of Vav is preactivated through the phosphorylation of tyrosine residues, probably by p56lck. (III) Upon binding of PI 3,4,5-P3 (PIP3) or another lipid product of PI 3-kinase to the PH domain of Vav, Vav becomes fully activated and will activate Rac1 through exchange of GDP for GTP.
